MNXR151273: glycerol-3-phosphate acyltransferase (C14:0)

Reaction: 1-tetradecanoyl-sn-glycerol 3-phosphate (MNXM1371573) + ACP (MNXM740696) = sn-glycerol 3-phosphate (MNXM66) + myristoyl-[acyl-carrier protein] (MNXM728548)
Not balanced or not checked.
EC numbers: 2.3.1.15 (glycerol-3-phosphate 1-O-acyltransferase)

The same reaction in each source database:
- ModelSEED rxn08547 (glycerol-3-phosphate acyltransferase (C14:0); G3PAT140): Glycerol-3-phosphate + Myristoyl-ACP = ACP + 1-tetradecanoyl-sn-glycerol 3-phosphate
